Candidate Mus musculus genes, from OCR of the figure and alias matching: oh, Ogt, Oga

Caption: The HBP combines various metabolic inputs to ultimately serve in the synthesis of UDP-GlcNAc, the donor substrate for OGT. Approximately 2–3% of cellular glucose (Glc) is funneled into the HBP. Glucose is first phosphorylated by hexokinase to produce glucose-6-phosphate (Glc-6-P) which is then converted into fructose-6-phosphate (Fruc-6-P) by phosphoglucose isomerase. Next during the rate-limiting step of the pathway, glutamine:fructose-6-phosphate (GFAT) converts Fruc-6-P into glucosamine-6-phosphate (GlcN-6-P). Then a series of enzymatic steps leads to the production of UDP-GlcNAc, which can serve as a negative feedback inhibitor of GFAT. OGT is the enzyme responsible for the addition of a single N-acetylglucosamine residue (GlcNAc) to the hydroxyl groups of serine and/or threonine residues of target proteins, while OGA serves to remove the modification. Flux through the HBP and thus the production of UDP-GlcNAc and O-GlcNAcylation are influenced by various disease states including diabetes and cancer (purple arrows and teal arrows respectively) via their effects on metabolism (glucose “green”, amino acid “red”, fatty acid “orange”, and nucleotide “blue”). Insulin resistance resulting in an increase in glucose levels classically marks the diabetic condition. This increase in glucose can be funneled into the HBP causing an increase in HBP flux and consequently increasing O-GlcNAcylation. Due to cancer cells need for energy, a number of metabolites are often in excess and can be funneled in the HBP causing flux as well, namely glucose, glutamine, acetyl-CoA, and UTP.Glucosamine (Gln) treatment can bypass GFAT and result in an increase in O-GlcNAcylation. The HBP can by inhibited or slowed down by a couple mechanisms in addition to its negative feedback inhibition by UDP-GlcNAc. Gln treatment can also serve to decrease ATP levels thereby activating AMPK, which in turn can inhibit GFAT. Additionally, GFAT has two cyclic AMP dependent protein kinase (PKA) sites at serines 205 and 235. Phosphorylation at serine 205 decreases GFAT activity while phosphorylation at serine 235 has no effect.
Paper: O-GlcNAc Signaling: A Metabolic Link Between Diabetes and Cancer?. C. Slawson, et al. Trends Biochem Sci. ;35(10):547-555. PMC2949529, F1
Pathway figure: O-GlcNAc Signaling: A Metabolic Link Between Diabetes and Cancer?
